conserved hypothetical protein (PA2607)

Organism: Pseudomonas aeruginosa PAO1
Location: Unknown
General function: tRNA wobble position uridine thiolation